Protoporphyrin-IX biosynthesis in Alkaliphilus metalliredigens (strain QYMF)

Class: Porphyrin-containing compound metabolism

Sub-pathway: 5-aminolevulinate from L-glutamyl-tRNA(Glu)
Step 1 of 2: Glutamyl-tRNA reductase, gene hemA (Amet_0058), UniProt A6TJD3, EC 1.2.1.70
  (S)-4-amino-5-oxopentanoate + tRNA(Glu) + NADP(+) = L-glutamyl-tRNA(Glu) + NADPH + H(+) [RHEA:12344]
  Function: Catalyzes the NADPH-dependent reduction of glutamyl-tRNA(Glu) to glutamate 1-semialdehyde (GSA).
  Evidence for the pathway: by sequence model
Step 2 of 2: Glutamate-1-semialdehyde 2,1-aminomutase, gene hemL (Amet_0063), UniProt A6TJD8, EC 5.4.3.8
  (S)-4-amino-5-oxopentanoate = 5-aminolevulinate [RHEA:14265]
  Cofactors: pyridoxal 5'-phosphate
  Location: Cytoplasm
  Evidence for the pathway: by sequence model

Sub-pathway: coproporphyrinogen-III from 5-aminolevulinate
Step 2 of 4: Porphobilinogen deaminase, gene hemC (Amet_0060), UniProt A6TJD5, EC 2.5.1.61
  4 porphobilinogen + H2O = hydroxymethylbilane + 4 NH4(+) [RHEA:13185]
  Cofactors: dipyrromethane
  Evidence for the pathway: by sequence model
